RbsR2 regulon
Staphylococcus epidermidis ATCC 12228, RegPrecise 3

Biological process: Ribose utilization
Effector: Ribose
Regulator family: LacI
Regulog: RbsR2 - Staphylococcaceae
Regulator type: Transcription factor
Regulation mode: repressor
Size: 3 genes in 1 operons
Method: comparative genomics reconstruction; positions are relative to the first gene's start codon

Regulated operons:
- rbsU-rbsD-rbsK. Site: GTAGGTAACCGTTAAAATAA at -270 (score 4.7). Genes: rbsU (SE2088): Putative ribose uptake protein RbsU, GRP transporter family (TC 2.A.7.5); rbsD (SE2087): D-ribose pyranase (D-ribose mutarotase) (EC 5.5.1.n1); rbsK (SE2086): Ribokinase (EC 2.7.1.15).
